Targets of SKO1
Saccharomyces cerevisiae S288C, Saccharomyces Genome Database

Regulator gene: YNL167C, Sko1p

Targets (32):
- YBL029C-A, uncharacterized protein: chromatin immunoprecipitation-chip
- YBL029W, uncharacterized protein: chromatin immunoprecipitation-chip
- PET9 (YBL030C), ADP/ATP carrier protein PET9: chromatin immunoprecipitation-chip
- GCV1 (YDR019C), glycine decarboxylase subunit T: microarray RNA expression level
- SED1 (YDR077W), Sed1p: chromatin immunoprecipitation-chip
- PMC1 (YGL006W), calcium-transporting ATPase PMC1: chromatin immunoprecipitation-chip
- YGL006W-A, uncharacterized protein: chromatin immunoprecipitation-chip
- YGL007C-A, uncharacterized protein: chromatin immunoprecipitation-chip
- PMA1 (YGL008C), H(+)-exporting P2-type ATPase PMA1: chromatin immunoprecipitation-chip
- THI4 (YGR144W), thiamine thiazole synthase: microarray RNA expression level
- YHR033W, putative glutamate 5-kinase: chromatin immunoprecipitation-chip
- HXT5 (YHR096C), hexose transporter HXT5: chromatin immunoprecipitation-chip
- YKL096C-B, uncharacterized protein: chromatin immunoprecipitation-chip
- CWP1 (YKL096W), Cwp1p: chromatin immunoprecipitation-chip; microarray RNA expression level
- PTR2 (YKR093W), Ptr2p: microarray RNA expression level
- YLR162W, uncharacterized protein: microarray RNA expression level
- YLR297W, uncharacterized protein: microarray RNA expression level
- YML131W, uncharacterized protein: microarray RNA expression level
- SOK2 (YMR016C), Sok2p: chromatin immunoprecipitation-chip
- SPO20 (YMR017W), Spo20p: chromatin immunoprecipitation-chip
- DDR48 (YMR173W), DNA damage-responsive protein 48: chromatin immunoprecipitation-chip
- PCL1 (YNL289W), Pcl1p: microarray RNA expression level
- NOG2 (YNR053C), putative GTPase NOG2: microarray RNA expression level
- FRE4 (YNR060W), ferric-chelate reductase: microarray RNA expression level
- YOL150C: microarray RNA expression level
- GRE2 (YOL151W), methylglyoxal reductase (NADPH-dependent) GRE2: microarray RNA expression level
- HPF1 (YOL155C), mannoprotein: microarray RNA expression level
- AKR2 (YOR034C), putative palmitoyltransferase AKR2: microarray RNA expression level
- COT1 (YOR316C), metal cation transporter COT1: chromatin immunoprecipitation-chip
- YOR316C-A, uncharacterized protein: chromatin immunoprecipitation-chip
- FAA1 (YOR317W), long-chain fatty acid-CoA ligase FAA1: chromatin immunoprecipitation-chip
- CMR3 (YPR013C), Cmr3p: chromatin immunoprecipitation-chip
